Reaction: H(+) (MNXM1) + 7,8-dihydrofolate (MNXM281) + ADP (MNXM40333) + phosphate (MNXM9) = ATP (MNXM3) + 7,8-dihydropteroate (MNXM722728) + L-glutamate (MNXM741173)
Mass and charge balanced.
Compounds:
- H(+) (MNXM1; mnx:PROTON), H, charge 1, SMILES [H+]
- 7,8-dihydrofolate (MNXM281; chebi:57451), C19H19N7O6, charge -2, SMILES NC1=NC2=C(N=C(CNC3=CC=C(C(=O)N[C@@H](CCC(=O)[O-])C(=O)[O-])C=C3)CN2)C(=O)N1
- ADP (MNXM40333; chebi:456216), C10H12N5O10P2, charge -3, SMILES NC1=NC=NC2=C1N=CN2[C@@H]1O[C@H](COP(=O)([O-])OP(=O)([O-])[O-])[C@@H](O)[C@H]1O
- phosphate (MNXM9; chebi:43474), HO4P, charge -2, SMILES [H]OP(=O)([O-])[O-]
- ATP (MNXM3; chebi:30616), C10H12N5O13P3, charge -4, SMILES NC1=NC=NC2=C1N=CN2[C@@H]1O[C@H](COP(=O)([O-])OP(=O)([O-])OP(=O)([O-])[O-])[C@@H](O)[C@H]1O
- 7,8-dihydropteroate (MNXM722728; chebi:17839), C14H13N6O3, charge -1, SMILES NC1=NC2=C(N=C(CNC3=CC=C(C(=O)[O-])C=C3)CN2)C(=O)N1
- L-glutamate (MNXM741173; chebi:29985), C5H8NO4, charge -1, SMILES [NH3+][C@@H](CCC(=O)[O-])C(=O)[O-]

The same reaction in each source database:
- BiGG: ADP C10H12N5O10P2 + 7,8-Dihydrofolate + H+ + Phosphate = ATP C10H12N5O13P3 + Dihydropteroate + L-Glutamate
- BiGG: ADP C10H12N5O10P2 + 7,8-Dihydrofolate + Phosphate = ATP C10H12N5O13P3 + Dihydropteroate + L-Glutamate
- KEGG: ATP + Dihydropteroate + L-Glutamate <=> ADP + Orthophosphate + Dihydrofolate
- MetaCyc: L-glutamate + 7,8-dihydropteroate + ATP => H+ + 7,8-dihydrofolate monoglutamate + phosphate + ADP
- Rhea: 7,8-dihydropteroate + L-glutamate + ATP = 7,8-dihydrofolate + ADP + phosphate + H(+)
- ModelSEED: ATP + L-Glutamate + Dihydropteroate = ADP + Phosphate + H+ + Dihydrofolate
- VMH: ATP + L-glutamate + Dihydropteroate => h + ADP + hydrogenphosphate + 7,8-Dihydrofolate

Names: Dihydrofolate synthase; 7,8-dihydropteroate:L-glutamate ligase (ADP-forming); 7,8-dihydrofolate synthetase; 7,8-dihydropteroate:L-glutamate ligase (ADP); FHFS; FHFS/FPGS; H2-folate synthetase; R02237; dihydrofolate synthase; dihydrofolate synthetase; dihydrofolate synthetase-folylpolyglutamate synthetase; dihydrofolatesynthase; dihydropteroate:L-glutamate ligase (ADP-forming); folylpoly-(gamma-glutamate) synthetase-dihydrofolate synthase; DIHYDROFOLATESYNTH-RXN.m; tetrahydrofolate synthase
EC numbers: 6.3.2.12 (dihydrofolate synthase); 6.3.2.17 (tetrahydrofolate synthase)
Source identifiers: BiGG DHFS, BiGG DHFS_1, KEGG R02237, MetaCyc DIHYDROFOLATESYNTH-RXN, Rhea 23584, ModelSEED rxn01603, ModelSEED rxn19488, VMH DHFS
MetaNetX MNXR140043
